MNXR106079: Resistance-Nodulation-Cell Division (RND)

Reaction: hydrogencarbonate [side 1] + 2,4-dinitrophenyl-S-glutathione [side 1] + glycoursodeoxycholate [side 2] = hydrogencarbonate [side 2] + 2,4-dinitrophenyl-S-glutathione [side 2] + glycoursodeoxycholate [side 1]
Mass and charge balanced. Transport between compartments.
Compounds:
- hydrogencarbonate (MNXM1094693; chebi:17544), CHO3, charge -1, SMILES [H]OC(=O)[O-]
- 2,4-dinitrophenyl-S-glutathione (MNXM1101886; chebi:133977), C16H18N5O10S, charge -1, SMILES [NH3+][C@@H](CCC(=O)N[C@@H](CSC1=C([N+](=O)[O-])C=C([N+](=O)[O-])C=C1)C(=O)NCC(=O)[O-])C(=O)[O-]
- glycoursodeoxycholate (MNXM162410; chebi:132030), C26H42NO5, charge -1, SMILES C[C@H](CCC(=O)NCC(=O)[O-])[C@H]1CC[C@H]2[C@@H]3[C@@H](O)C[C@@H]4C[C@H](O)CC[C@]4(C)[C@H]3CC[C@]12C
EC numbers: 2.A.60.1.14

The same reaction in each source database:
- BiGG r2182 (Resistance-Nodulation-Cell Division (RND)): Bicarbonate [extracellular] + Glycoursodeoxycholate [cytosol] + S-glutathionyl-2-4-dinitrobenzene [extracellular] = Bicarbonate [cytosol] + Glycoursodeoxycholate [extracellular] + S-glutathionyl-2-4-dinitrobenzene [cytosol]
